SynGO synapse annotation of Vasp
Organism: Rattus norvegicus
Type: Gene Ontology causal activity model
Rationale: Figure 2b: overexpression of mEOS2-VASP in dissociated hippocampal neurons followed by super-resolution imaging showed localization to dendritic spine heads. "Live super-resolution intensity images showed that mEOS2-VASP and FMNL2-mEOS2 accumulated at the tips of the finger-like extensions in spines (Fig2B and C). Time-lapse recordings demonstrated that those extensions corresponded to protrusions, lost after CD treatment, and moving forward with velocities close to the ones measured for lamellipodia and filopodia (~60 nm s-1; 22 protrusions) (Svitkina et al, 2003; Giannone et al, 2004) (Supplementary Fig S2). We used direct stochastic optical reconstruction microscopy (dSTORM) (Van de Linde et al, 2011) and demonstrated that endogenous VASP and FMNL2 were also enriched at the tips of finger-like protrusions in spines (Supplementary Fig S1B and C). Thus, spine motility is supported by multiple finger-like protrusions driven by the polarized elongation of F-actin barbed ends.". Experimental description: "mEOS2-Abi1, mEOS2-Nap1, mEOS2-ArpC5A, mEOS2-CAAX, mEOS2-IRSp53, mEOS2-Rac1, mEOS2-Rac1-Q61L, mEOS2-Rac1-T17N and mEOS2-VASP were generated by PCR of the coding DNA sequence of the corresponding protein and inserted in the pcDNAm-FRT-PC-mESO2 blue at the FseI/AscI site. GFP-ArpC5A and GFP-Abi1 were generated by PCR of the coding DNA sequence of the corresponding protein and inserted in the pcDNAm-FRT-PC-GFP blue at the FseI/AscI site. The human FMNL2-mEOS2 construct was generated by replacing the GFP of the FMNL2-GFP (pEGFP-N1) (Block et al, 2012) by mEOS2 at the AgeI/NotI sites, and mEOS2 fragment was obtained by PCR on PrSet-A mEOS2 (Addgene)."

Annotated activities:
1. activity of Vasp [PMID 25293574]
   occurs in: postsynapse (part of glutamatergic synapse (part of hippocampal formation)) [PMID 25293574]

Gene products: Vasp